Ortholog: 3beta-hydroxy-Delta5-steroid dehydrogenase / steroid Delta-isomerase
KEGG ortholog K16045
Symbol: hsd
EC: 1.1.1.145, 5.3.3.1

Reactions catalysed
Cholesterol + NAD+ <=> Cholest-4-en-3-one + NADH + H+ (R09920)

Pathways
Steroid degradation (map00984)
Microbial metabolism in diverse environments (map01120)

Functional classification
Enzymes > 1. Oxidoreductases > 1.1  Acting on the CH-OH group of donors > 1.1.1  With NAD+ or NADP+ as acceptor > 1.1.1.145  3beta-hydroxy-Delta5-steroid dehydrogenase
Enzymes > 5. Isomerases > 5.3  Intramolecular oxidoreductases > 5.3.3  Transposing C=C bonds > 5.3.3.1  steroid Delta-isomerase

Genes in model organisms
Mycobacterium tuberculosis H37Rv: Rv1106c

Cross-references
COG: COG0451
GO: 0003854 0004769

References
Yang X et al. Rv1106c from Mycobacterium tuberculosis is a 3beta-hydroxysteroid dehydrogenase. Biochemistry 46:9058-67 (2007) doi:10.1021/bi700688x
Yang X et al. Cholesterol is not an essential source of nutrition for Mycobacterium tuberculosis during infection. J Bacteriol 193:1473-6 (2011) doi:10.1128/JB.01210-10
